Recent Progress in the Development of Novel Mycobacterium Cell Wall Inhibitor to Combat Drug-Resistant Tuberculosis
Recent Progress in the Development of Novel Mycobacterium Cell Wall Inhibitor to Combat Drug-Resistant Tuberculosis. Tafere Mulaw Belete. Microbiol Insights. 2022;15:11786361221099878. PMC9131376, F4

Arabinogalactan synthesis pathway in M. tuberculosis.

Automatic matches of the figure's words to Homo sapiens gene names (unchecked): FAS, INHA, MMP13
